MGST3 (Homo sapiens): relations recorded in Comparative Toxicogenomics Database
Pathway Commons computed the links between genes from records about chemicals. Many just mean that two genes share a chemical or a treatment in the cited papers.

MGST3 has its expression controlled by PPARA [PMID 19710929].
MGST3 has its state changed by AQP7 [PMID 11972053, 32406909]; AQP9 [PMID 11972053, 19341753, 32406909]; AS3MT [PMID 28537708, 32406909]; CTSL [PMID 23968587, 32406909]; GSTO1 [PMID 16930657, 32406909]; PNP [PMID 12928150, 19248796, 32406909]; SLCO1B1 [PMID 16479312, 32406909].
MGST3 is affected by 17beta-estradiol [PMID 23019147]; Bisphenol B [PMID 34186270]; CGP 52608 [PMID 28238834]; Copper [PMID 30911355]; N(alpha)-methyl-L-tryptophan [PMID 31054353]; aflatoxin B1 [PMID 27153756]; all-trans-retinoic acid [PMID 33167477]; arsenite(3-) [PMID 32406909]; benzo[a]pyrene [PMID 27901495]; bis(2-ethylhexyl) phthalate [PMID 31163220]; bisphenol A [PMID 30903817, 37567409]; chelator [PMID 30911355]; chloropicrin [PMID 26352163]; cyclosporin A [PMID 25562108]; dexamethasone [PMID 22733784, 25047013]; dicrotophos [PMID 28302478]; diethylstilbestrol [PMID 21658437, 36621641]; dinophysistoxin 1 [PMID 28939011]; doxorubicin [PMID 29803840]; hydrogen peroxide [PMID 14729362, 18951874]; isoflavones [PMID 16365062]; ivermectin [PMID 32959892]; leflunomide [PMID 24136188, 28988120]; methylmercury chloride [PMID 23103053, 29581082]; nitrogen dioxide [PMID 27206323].
MGST3 is affected by okadaic acid [PMID 28939011]; perfluorooctanoic acid [PMID 20118188, 23626681, 37302725]; phenobarbital [PMID 19159669, 23091169]; pirinixic acid [PMID 19710929]; sodium arsenite [PMID 28229933, 34032870]; sunitinib [PMID 31533062]; temozolomide [PMID 31758290]; tert-butyl hydroperoxide [PMID 15336504]; troglitazone [PMID 25572481, 28973697]; valproic acid [PMID 17292431, 21427059, 23179753, 24383497, 24535564, 25979313 and 3 more].
MGST3 is in a complex with G3BP1; RORA.